Sco-GEM: Metabolite Repair
Organism: Streptomyces coelicolor A3(2)
3 reactions and 1 gene.
The model file names no subsystems; reactions are grouped by the subsystem or pathway that their identifiers have in BiGG, VMH, KEGG or MetaCyc, so a group may be only a fragment of its pathway.

- (R)-NADHX -> (S)-NADHX in the cytoplasm. NADHX epimerase (EC 5.1.99.6), encoded by G_SCO4742 [SCO4742].
- (R)-NADPHX -> (S)-NADPHX in the cytoplasm. NADPHX epimerase (EC 5.1.99.6), encoded by G_SCO4742 [SCO4742].
- ADP + (S)-NADPHX -> AMP + H+ + NADPH + Phosphate in the cytoplasm. (S)-NADPHX dehydratase (EC 4.2.1.136), encoded by G_SCO4742 [SCO4742].